Drug group: Branaplam
KEGG drug group DG03212

Members
- D12272  Branaplam (USAN/INN)
- D12273  Branaplam hydrochloride (USAN)
